SYNE1: innate immunity interactions
Curated in InnateDB. Organism: Homo sapiens.

- RNF2 (RING1B) physically associates with SYNE1 (physical association). anti bait coimmunoprecipitation, epithelial cell, prostate gland, PMID 24457600
- SUZ12 physically associates with SYNE1 (physical association). anti bait coimmunoprecipitation, epithelial cell, prostate gland, PMID 24457600